Organism: Homo sapiens
Source: PhosphoSitePlus regulatory sites

Modified sites with a known effect (3):
- T287 phosphorylation: SMMHRQEtVECLKKF | function: molecular association, regulation | process: cell motility, induced; cell adhesion, induced; cytoskeletal reorganization | protein binding: Calmodulin (induced) | PMID 35396220; 38414237
- T306 phosphorylation: KLKGAILtTMLATRN | function: molecular association, regulation | protein binding: Calmodulin (induced) | PMID 38414237
- T307 phosphorylation: LKGAILTtMLATRNF | function: molecular association, regulation | protein binding: Calmodulin (induced) | PMID 38414237

Protein: CAMK2B (calcium/calmodulin dependent protein kinase II beta)
Protein type: EC 2.7.11.17; KINASE; Kinase, protein; Protein kinase, CAMK; Protein kinase, Ser/Thr (non-receptor)
UniProt: Q13554
